Subunit: FABP7
Organism: Homo sapiens

Complexes listed under this subunit:
- FABP7 x2 [PDB; PDB:9niu, PDB:1fdq, PDB:8ivf, PDB:5ura]